EC 1.3.99 (BRENDA)
MetaCyc pathways: adipate biosynthesis; androstenedione degradation I (aerobic); androstenedione degradation II (anaerobic); astaxanthin biosynthesis (flowering plants); bile acid biosynthesis, neutral pathway; cholesterol degradation to androstenedione I (cholesterol oxidase); cholesterol degradation to androstenedione II (cholesterol dehydrogenase); cholesterol degradation to androstenedione III (anaerobic); cis-geranyl-CoA degradation; diadinoxanthin and fucoxanthin biosynthesis; myxol-2' fucoside biosynthesis; nicotine degradation II (pyrrolidine pathway); sitosterol degradation to androstenedione; testosterone degradation (anaerobic)
KEGG pathways: Biosynthesis of secondary metabolites; Butanoate metabolism; Fatty acid degradation; Geraniol degradation; Microbial metabolism in diverse environments; Naphthalene degradation; Primary bile acid biosynthesis; Valine, leucine and isoleucine degradation